Hydroxyacylglutathione hydrolase (gloB, b0212, UniProt P0AC84); also called Glyoxalase II, Glx II

Organism: Escherichia coli K-12 MG1655
EC: 3.1.2.6
Location: Cytoplasmic
General function: Involved in hydrolase activity
Specific function: Thiolesterase that catalyzes the hydrolysis of S-D- lactoyl-glutathione to form glutathione and D-lactic acid

Reactions
S-(2-Hydroxyacyl)glutathione + Water <=> Glutathione + 2-Hydroxy carboxylate
S-(2-hydroxyacyl)glutathione + Water => Glutathione + a 2-hydroxy carboxylate

Metabolites
D-Lactic acid; Glutathione; Hydrogen ion; L-Lactic acid; S-Lactoylglutathione; Water

Gene Ontology
Function: binding; catalytic activity; cation binding; hydrolase activity; hydrolase activity, acting on ester bonds; hydroxyacylglutathione hydrolase activity; ion binding; metal ion binding; thiolester hydrolase activity; transition metal ion binding; zinc ion binding

References
PMID 9278503, PMID 16738553, PMID 17196158